Regulator: FIZ1
Type: protein
Organism: Homo sapiens
Identifier: Q96SL8
Protein name: Flt3-interacting zinc finger protein 1

Targets:
FIZ1 up-regulates the activity of NRL by binding. PMID 12566383
FIZ1 down-regulates the activity of CRX by binding. PMID 12566383